GPRIN3 (Homo sapiens): relations recorded in Comparative Toxicogenomics Database

GPRIN3 is affected by Arsenic [PMID 25304211]; FR900359 [PMID 37730182]; N(alpha)-methyl-L-tryptophan [PMID 31054353]; N-Nitrosopyrrolidine [PMID 32234424]; S-(1,2-dichlorovinyl)-L-cysteine [PMID 35811015]; aflatoxin B1 [PMID 27153756, 30157460, 32234424]; aristolochic acid A [PMID 33212167]; atrazine [PMID 22378314]; benzo[a]pyrene [PMID 19770486, 22178795, 27901495, 32234424]; butanal [PMID 26079696]; cyclosporin A [PMID 27989131]; hydrogen peroxide [PMID 18951874]; lead(0) [PMID 28903495]; lipopolysaccharide [PMID 35811015]; nickel atom [PMID 24768652, 25583101]; pentanal [PMID 26079696]; perfluorooctanoic acid [PMID 27153767]; silicon dioxide [PMID 25895662]; sunitinib [PMID 31533062]; valproic acid [PMID 29154799].